CDC25C (cell division cycle 25 homolog C (S. pombe))
Signalling relations curated in SPIKE. Organism: Homo sapiens.

Member of: CDC25s (family)
Upstream: MAPKAPK2 inhibits (-) CDC25C by phosphorylation [Manke 2005, PMID 15629715]
Upstream: TP53 inhibits (-) CDC25C by transcription regulation. Automated transfer [Riley 2008, PMID 18431400]
Upstream: CHEK1 activates (+) CDC25C by phosphorylation. Miss-interpretation! The result of the phoshrylation is inhibition and not promotion! ARNON 

Phosphorylation of Cdc25C at Ser 216 results in both the inhibition of Cdc25C 
phosphatase activity and the creation of a 14-3-3 docking site (Peng et al. 1997).Generated from Reactome catalysis kinase_activity_of_Chk1__nucleoplasm_1 and reaction Phosphorylation of Cdc25C at Ser 216 by Chk1(Phosphorylation_of_Cdc25C_at_Ser_216_by_Chk1) [Peng 1997, PMID 9278512] [Matsuoka 1998, PMID 9836640] [Katich 2001, PMID 11313986] [Blasina 1999, PMID 9889122]
Upstream: 14-3-3 inhibits (-) the regulation of CycB-Cdc2 by CDC25C by dephosphorylation, acting on CDC25C [Mohammad 2009, PMID 19481982]
Upstream: FOXM1 activates (+) CDC25C by transcription regulation [Zhao 2006, PMID 16955137] [Wang 2010, PMID 20351091]
Upstream: NF-Y activates (+) CDC25C by transcription regulation [Imbriano 2005, PMID 15831478]
Upstream: PLK1 activates (+) CDC25C by phosphorylation [Toyoshima-Morimoto 2002, PMID 11897663]
Upstream: CK2 inhibits (-) CDC25C by phosphorylation [Bj?rling-Poulsen 2005, PMID 15940255]
Upstream: CHEK1 inhibits (-) CDC25C by phosphorylation. Ser 216 [Graves PR 2000, PMID 10681541]
Upstream: CHEK2 inhibits (-) CDC25C by phosphorylation. Chek2 = Cds1 [Graves PR 2000, PMID 10681541]
Upstream: 14-3-3 inhibits (-) CDC25C by physical interaction [Giles 2003, PMID 12764136] [Kumagai 1999, PMID 10323858]
Upstream: CycB-Cdc2 activates (+) CDC25C by phosphorylation [Hoffmann 1993, PMID 8428594]
Upstream: NF-Y inhibits (-) CDC25C by transcription regulation
Downstream: CDC25C activates (+) cyclin B1*/CDC2 by dephosphorylation, acting on CCNB1. Dephosphorylation of CDC2 induces its activation.PMID: 10373560PMID: 8348613PMID: 12814430 Generated from Curie catalysis re241_c_s800 and reaction () [Calzone 2008, PMID 18319725] [Heald 1993, PMID 8348613]
Downstream: CDC25C activates (+) CycB-Cdc2 by dephosphorylation
Interacts with: YWHAZ [PMID 15161933]; TP53 (IP) [PMID 16713569]; FHL2 (IP) [PMID 16713569]; OTX2 (IP) [PMID 16713569]; PCNA (IP) [PMID 16189514]; MAPK14 (IP) [PMID 16189514]; PLK3 (IP) [PMID 16189514]; PPP2R5D (Y2H) [PMID 17145710]; CHEK1 (Y2H) [PMID 17145710]; LCK (IP) [PMID 16189514]; RAPGEF4 (IP) [PMID 16713569]; CDK1 (IP) [PMID 16189514]; PIN1 (IP) [PMID 16713569]; PLK1 (IP) [PMID 12595692, 16189514]